Dobutamine and heart-cell contractility
Dobutamine stress echocardiography for evaluating cirrhotic cardiomyopathy in liver cirrhosis. Moon Young Kim, et al. Korean J Hepatol. 2010 Dec;16(4):376-382. PMC3304603, F1

Mechanism of dobutamine stress echocardiography (DSE) as a screening test for cardiac dysfunction in liver cirrhosis, such as cirrhotic cardiomyopathy (CCM). Heart-cell contractility is determined mainly by the stimulatory β-adrenergic receptor system. When stimulated by norepinephrine or other catecholamines, the β-adrenergic receptor-ligand complex couples with the G-protein to stimulate membrane-bound adenylate cyclase, generating cAMP, which phosphorylates several proteins, leading to intracellular calcium fluxes. The calcium then causes actin-myosin cross-linking, and thus cellular contraction. In CCM, the β-adrenergic receptor signaling pathway shows defects at multiple points, so dobutamine, an adrenergic stimulant, could not induce a myocardial response.βAR, β-adrenergic receptor; AC, adenylate cyclase; NO, nitric oxide; CO, carbon monoxide; iCa, intracellular free calcium-denotes an inhibitory stimulatory influence.

Automatic matches of the figure's words to Homo sapiens gene names (unchecked): ADCY7, ADCY8, ADCY3, ADCY9, ADCY10, ADCY6, COMP, ADCY4, AR, ADCY2, ADCY1, ADCY5
